ID1: innate immunity interactions
Curated in InnateDB. Organism: Homo sapiens.

ID1 interacts with CREB1 (physical association; ID1 dna). unspecified method, PMID 18160048; chromatin immunoprecipitation assays, embryonic kidney cell line, PMID 15753290
LYL1 interacts with ID1 (transcriptional regulation; ID1 dna). chromatin immunoprecipitation assay, lymphocyte, chronic myeloid leukemia cell line, PMID 18160048
SMAD4 interacts with ID1 (physical association; ID1 dna). chromatin immunoprecipitation assay, osteoblast, femur, PMID 20206131